# AT1G60890, phosphatidylinositol-4-phosphate 5-kinase 8 (Arabidopsis thaliana)

Lipid-related gene in the LIPID MAPS Proteome Database (LMP010826). Gene ID 842381. UniProt Q8RY89, F4HRM3.

Synonyms: T7P1.4; T7P1_4
Similarity: Contains PIPK domain.
GO function: 1-phosphatidylinositol-4-phosphate 5-kinase activity (IEA); ATP binding (IEA)
Domains: MORN motif; Phosphatidylinositol-4-phosphate 5-kinase; Phosphatidylinositol-4-phosphate 5-kinase, C-terminal; Phosphatidylinositol-4-phosphate 5-kinase, N-terminal domain; Phosphatidylinositol-4-phosphate 5-kinase, core; Phosphatidylinositol-4-phosphate 5-kinase, core, subgroup; Phosphatidylinositol-4-phosphate 5-kinase, plant